A KEGG ortholog group

[Functional classification]
KEGG Orthology (KO) > Brite Hierarchies > Protein families: signaling and cellular processes > Antimicrobial resistance genes
Enzymes > 2. Transferases > 2.7  Transferring phosphorus-containing groups > 2.7.1  Phosphotransferases with an alcohol group as acceptor > 2.7.1.95  kanamycin kinase
Antimicrobial resistance genes > Gene variants > Aminoglycoside resistance genes > O-Phosphotransferases

Name of this ortholog: aminoglycoside 3'-phosphotransferase
KEGG ortholog K19543
Symbol: aph3-VII
EC: 2.7.1.95

[Cross-references]
GO: 0008910

[References]
Tenover FC et al. Nucleotide sequence of a novel kanamycin resistance gene, aphA-7, from Campylobacter jejuni and comparison to other kanamycin phosphotransferase genes. Plasmid 22:52-8 (1989) PMID:2550983
